# (Gal)3 (GlcNAc)5 (LFuc)1 (Man)3 (Neu5Ac)3
KEGG glycan G04434

[Properties]
* Mass: 3026.8
* Composition: (Gal)3 (GlcNAc)5 (LFuc)1 (Man)3 (Neu5Ac)3

[Cross-references]
* CCSD
* GlyTouCan: G37304XT
* JCGGDB: JCGG-STR010948
